S1136->S1134 operon
Bacillus subtilis 168, SubtiWiki

Genes in order:
1. S1136
2. S1134 (new_3035475_3036308_c): antisense RNA to [a gene]
